# SinR regulon

Organism: Bacillus subtilis subsp. subtilis str. 168
Source: RegPrecise 3
Regulator type: Transcription factor
Regulation mode: repressor
Size: 19 genes in 3 operons
Method: comparative genomics reconstruction; positions are relative to the first gene's start codon

Regulated operons:
- epsA-epsB-epsC-epsD-epsE-epsF-epsG-epsH-epsI-epsJ-epsK-epsL-epsM-epsN-epsO. Site: GTTCTCTAAAGAGAAC at -127 (score 6). Genes: epsA (BSU34370): Possible capsular polysaccharide biosynthesis protein; epsB (BSU34360): Capsular polysaccharide biosynthesis protein; epsC (BSU34350): Capsular polysaccharide biosynthesis protein; epsD (BSU34340): Putative glycosyltransferase; epsE (BSU34330): Family II glycosyltransferase/flagellar clutch; epsF (BSU34320): Putative glycosyltransferase; epsG (BSU34310): Putative transmembrane protein; epsH (BSU34300): Glycosyltransferase; epsI (BSU34290): Putative pyruvyl transferase; epsJ (BSU34280): Putative glycosyltransferase involved in pellicle formation; epsK (BSU34265): Uncharacterized membrane protein; epsL (BSU34250): Sugar transferase; epsM (BSU34240): Putative O-acetyltransferase involved in pellicle formation; epsN (BSU34230): Putative pyridoxal phosphate-dependent aminotransferase; epsO (BSU34220): Putative pyruvyl transferase.
- yqxM-sipW-tasA. Site: GTTCTTTAAAGAGAAC at -57 (score 6.1). Genes: yqxM (BSU24640): Lipoprotein for biofilm formation; sipW (BSU24630): Signal peptidase SipW (EC 3.4.21.89), required for TasA secretion; tasA (BSU24620): Stationary phase secreted protein TasA, major protein component of biofilm matrix.
- slr. Site: GTTCTCTTTAGAGAAC at -134 (score 6). Genes: slr (BSU34380): Transcriptional repressor of cell separation and motility/antirepressor of SinR.

Biological process: Biofilm formation
Effector: SinI, antirepressor protein
Regulator family: XRE
Regulator locus tag: BSU24610
Regulog: SinR - Bacillales
